Protein lipoylation via endogenous pathway in Vesicomyosocius okutanii subsp. Calyptogena okutanii (strain HA)

Class: Protein modification

Sub-pathway: protein N(6)-(lipoyl)lysine from octanoyl-[acyl-carrier-protein]
Step 1 of 2: Octanoyltransferase, gene lipB (COSY_0497), UniProt A5CWR5, EC 2.3.1.181
  octanoyl-[ACP] + L-lysyl-[protein] = N(6)-octanoyl-L-lysyl-[protein] + holo-[ACP] + H(+) [RHEA:17665]
  Location: Cytoplasm
  Evidence for the pathway: by sequence model
Step 2 of 2: Lipoyl synthase, gene lipA (COSY_0498), UniProt A5CWR6, EC 2.8.1.8
  [[Fe-S] cluster scaffold protein carrying a second [4Fe-4S](2+) cluster] + N(6)-octanoyl-L-lysyl-[protein] + 2 oxidized [2Fe-2S]-[ferredoxin] + 2 S-adenosyl-L-methionine + 4 H(+) = [[Fe-S] cluster scaffold protein] + N(6)-[(R)-dihydrolipoyl]-L-lysyl-[protein] + 4 Fe(3+) + 2 hydrogen sulfide + 2 5'-deoxyadenosine + 2 L-methionine + 2 reduced [2Fe-2S]-[ferredoxin] [RHEA:16585]
  Cofactors: [4Fe-4S] cluster
  Location: Cytoplasm
  Function: Catalyzes the radical-mediated insertion of two sulfur atoms into the C-6 and C-8 positions of the octanoyl moiety bound to the lipoyl domains of lipoate-dependent enzymes, thereby converting the octanoylated domains into lipoylated derivatives.
  Evidence for the pathway: by sequence model
